Type: protein
Organism: Homo sapiens

Curated causal relations that act on it:
1. ELF3 (ETS-related transcription factor Elf-3) increases the expression of [this protein] by transcriptional regulation (indirect).
  Evidence (PMID 10773884; Homo sapiens, HeLa cell): Interestingly, ELF3 suppressed basal keratin 4 promoter activity in both esophageal and cervical epithelial cancer cell lines, a novel result, while simultaneously activating the late-differentiation linked [this protein] promoter.

Regulated entity: SPRR2A
Identifier: P35326
Protein name: Small proline-rich protein 2A